HPF1 (chromosome 4 open reading frame 27)
Signalling relations curated in SPIKE. Organism: Homo sapiens.

Interacts with: ITGB3BP (Y2H) [PMID 17145710]; EIF6 (Y2H) [PMID 16169070]